GH1-GHBP complex
Homo sapiens, CORUM

The extracellular domain of the human growth hormone (hGH) receptor (residues 1 to 246) occurs naturally in serum in the form of a hormone binding protein (GHBP), which binds hGH with approximately the same affinity as the intact receptor and which may play a physiological role in the regulation of hormone clearance (PMID: 1549776). The growth hormone receptor GHR is post-translationally cleaved to produce soluble growth hormone-binding protein GHBP. The protein in this complex is GHBP.

Functions: cytokine-mediated signaling pathway; growth hormone receptor signaling pathway
Cell line: in vitro
Purification: x-ray crystallography
Reference: PMID 1549776

Subunits (2):
- GH1 (growth hormone 1): Somatotropin
- GHR (growth hormone receptor): Growth hormone receptor; 2 copies
